# OpaR regulon

Organism: Vibrio parahaemolyticus RIMD 2210633
Source: CollecTF

Repressed targets (2):
- VP_RS13560 (VP2762), PadR family transcriptional regulator: site TATTGAGTATTATGTTAGTT at NC_004603.1:2929630-2929649, DNAse footprinting, EMSA, Primer Extension assay [PMID:22506036 ], PMID 22506036
- opaR (VP2516), transcriptional regulator OpaR: site TAATGACATTACTGTCTATA at NC_004603.1:2653069-2653088, DNAse footprinting, EMSA, Primer Extension assay [PMID:22506036 ], PMID 22506036

Regulator gene: Q79YV4, transcriptional regulator OpaR
